A mathematical model (Escherichia coli)

Compartments: cell (size 1) GO:0005623

Species
- ribosome concentration: symbol c; initial 1; UniProt P0AG67 rpsA; UniProt P0A7L0 rplA. c represents concentration of ribosomes C

Reactions
1. reaction_1: (nothing) => ribosome concentration
   rate = alpha
   with alpha = 0.001
2. reaction_3: ribosome concentration => (nothing)
   modifier: ribosome concentration
   rate = kd * c
   with kd = 1
3. reaction_2: (nothing) => ribosome concentration
   modifier: ribosome concentration
   rate = c / (kappa + c)
   with kappa = 0.5
4. reaction_4: ribosome concentration => (nothing)
   modifier: ribosome concentration
   rate = phi * c / (delta + gamma * c)
   with phi = 5e-06, delta = 1e-05, gamma = 1e-05

This is Tan2012 - Antibiotic Treatment, Inoculum Effect (BioModels BIOMD0000000425).

Organism: Escherichia coli
Publication: PMID 23047527
Annotated as: GO:0071236

Tan2012 - Antibiotic Treatment, Inoculum Effect
The efficacy of many antibiotics decreases with increasing bacterial density, a phenomenon called the ‘inoculum effect’ (IE). This study reveals that, for ribosome-targeting antibiotics, IE is due to bistable inhibition of bacterial growth, which reduces the efficacy of certain treatment frequencies.
This model is described in the article:
The inoculum effect and band-pass bacterial response to periodic antibiotic treatment.
Tan C, Phillip Smith R, Srimani JK, Riccione KA, Prasada S, Kuehn M, You L.
Mol Syst Biol. 2012 Oct 9; 8:617
Abstract:
The inoculum effect (IE) refers to the decreasing efficacy of an antibiotic with increasing bacterial density. It represents a unique strategy of antibiotic tolerance and it can complicate design of effective antibiotic treatment of bacterial infections. To gain insight into this phenomenon, we have analyzed responses of a lab strain of Escherichia coli to antibiotics that target the ribosome. We show that the IE can be explained by bistable inhibition of bacterial growth. A critical requirement for this bistability is sufficiently fast degradation of ribosomes, which can result from antibiotic-induced heat-shock response. Furthermore, antibiotics that elicit the IE can lead to 'band-pass' response of bacterial growth to periodic antibiotic treatment: the treatment efficacy drastically diminishes at intermediate frequencies of treatment. Our proposed mechanism for the IE may be generally applicable to other bacterial species treated with antibiotics targeting the ribosomes.